A drug

Efficacy
* Vasoconstrictor, Angiotensin II receptor agonist

Targets
* AGTR1
* AGTR2

Pathways of the targets
* Calcium signaling pathway (hsa04020)
* Neuroactive ligand-receptor interaction (hsa04080)
* Adrenergic signaling in cardiomyocytes (hsa04261)
* Vascular smooth muscle contraction (hsa04270)
* Renin-angiotensin system (hsa04614)
* Renin secretion (hsa04924)

Name of this drug: Angiotensin II (INN)
KEGG drug D00150

Classification
* Anatomical Therapeutic Chemical (ATC) classification > C CARDIOVASCULAR SYSTEM > C01 CARDIAC THERAPY > C01C CARDIAC STIMULANTS EXCL. CARDIAC GLYCOSIDES > C01CX Other cardiac stimulants > C01CX09 Angiotensin II
* Target-based classification of drugs > G Protein-coupled receptors > Rhodopsin family > Angiotensin > AGTR1
* Target-based classification of drugs > G Protein-coupled receptors > Rhodopsin family > Angiotensin > AGTR2
* New drug approvals in the USA [br08319.html] > New molecular entities and new therapeutic biological products
* New drug approvals in the USA, Europe and Japan [br08328.html] > Approval dates by FDA, EMA and PMDA

Comment
* ATC code: C01CX09

Cross-references
* CAS: 11128-99-7
* PubChem: 7847218
* NIKKAJI: J240.229G
